Pathway figure: Biosynthetic pathway of PTs
Paper: The Nexus of Inflammation-Induced Epithelial-Mesenchymal Transition and Lung Cancer Progression: A Roadmap to Pentacyclic Triterpenoid-Based Therapies. Kirill V. Odarenko, et al. Int J Mol Sci. 2023 Dec;24(24). PMC10743660, F5

Caption: Biosynthetic pathway of PTs. In plant cells, the mevalonate and methylerythritol phosphate pathways provide isoprene units in the form of isopentenyl pyrophosphate (IPP) and dimethylallyl pyrophosphate (DMAPP), which are used as building blocks for the production of squalene. Oxidation of squalene yields 2,3-oxidosqualene, which serves as a precursor for the synthesis of all types of PT scaffolds, including lupane, ursane, oleanane, and friedelane. For simplicity, enzymes and most synthesis steps are omitted
